LRRC41 (leucine rich repeat containing 41)
Signalling relations curated in SPIKE. Organism: Homo sapiens.

- Upstream: ATR regulates (effect not stated) LRRC41 by phosphorylation. Stokes et al (Comb Lab) [Stokes 2007, PMID 18077418]
- Upstream: ATM regulates (effect not stated) LRRC41 by phosphorylation [Matsuoka 2007, PMID 17525332]
- Interacts with: MYO9B (IP) [PMID 16169070]; ELOC (IP) [PMID 16189514]; ELOB (IP) [PMID 16189514]; RBPMS (IP) [PMID 16189514, 16713569]